LIN54 (Homo sapiens): relations recorded in Comparative Toxicogenomics Database
Pathway Commons computed the links between genes from records about chemicals. Many just mean that two genes share a chemical or a treatment in the cited papers.

LIN54 has its state changed by AQP7 [PMID 11972053, 32406909]; AQP9 [PMID 11972053, 19341753, 32406909]; AS3MT [PMID 28537708, 32406909]; CTSL [PMID 23968587, 32406909]; GSTO1 [PMID 16930657, 32406909]; PNP [PMID 12928150, 19248796, 32406909]; SLCO1B1 [PMID 16479312, 32406909].
LIN54 is affected by FR900359 [PMID 37730182]; Resveratrol [PMID 26667767]; acrolein [PMID 32699268]; acrylamide [PMID 32763439]; aflatoxin B1 [PMID 28458013]; alpha-pinene [PMID 32699268]; arsenite(3-) [PMID 32406909]; benzo[a]pyrene [PMID 20106945, 21632981, 27901495, 30157460]; caffeine [PMID 35688186]; cisplatin [PMID 27594783]; cobalt dichloride [PMID 19320972, 24386269]; copper(II) sulfate [PMID 19549813]; cyclosporin A [PMID 25562108]; doxorubicin [PMID 29803840]; leflunomide [PMID 28988120]; lipopolysaccharide [PMID 26667767]; methyl methanesulfonate [PMID 23649840]; ozone [PMID 32699268]; resorcinol [PMID 22623647]; sunitinib [PMID 31533062]; volatile organic compound [PMID 32699268].
LIN54 is in a complex with G3BP1.